Level of organisation: Individual
Component: object fertility (D005298), action decreased
Upstream events: malformed, Male reproductive tract
Taxa (evidence): mice (high), human (high)

Name: Decrease, Fertility
Key event 330, AOP-Wiki

Part of:
- HMG-CoA reductase inhibition leading to decreased fertility (AOP 124, as adverse outcome)